SynGO synapse annotation of Enah
GO-CAM causal activity model. Organism: Rattus norvegicus.
Rationale: "When hippocampal cultures at DIV 6 were stained for both Mena (gene ENAH) and the presynaptic inhibitory synaptic vesicle protein VIAAT, Mena containing 'hot spots' were clearly observed along dendrites and in neuronal somata (Figs. 6A, A1). Furthermore, although there was a considerable amount of diffusely localized protein, approximately 68% (data not shown) of these Mena puncta colocalized with VIAAT (Figs. 6A, A1). ... Costaining with fluorescently labeled phalloidin showed that Mena puncta were aligned with F-actin in dendrites (Fig. 6A2).". Experimental description: M&M: "Hippocampal neurons were isolated from rat hippocampi of embryonic day 18 rat embryos and maintained as described previously (Fuhrmann et al., 2002)." antibody: human ena/VASP (M4, rabbit, T. Renne, University of Wuerzburg, Germany: see Halbrugge et al., 1990) selected rat protein accession was based on BLAST of mouse swissprot entry Q03173-1 (Neural variant Mena+++, 140 kDa isoform)
Gene products: Enah

Annotated activities:
1. activity of Enah [PMID 16376568]
   occurs in: postsynapse (part of GABA-ergic synapse (part of hippocampal formation)) [PMID 16376568]